EDNRA (endothelin receptor type A)
Homo sapiens, PhosphoSitePlus regulatory sites

Protein type: GPCR, family 1; Membrane protein, integral; Membrane protein, multi-pass; Motility/polarity/chemotaxis; Receptor, GPCR
UniProt: P25101

Modified sites with a known effect (10):
- S391 phosphorylation: LCCCCYQsKSLMTSV | function: receptor desensitization, induced | note: Lack of S397, T403 and S404 influences desensitization to a greater extent compared than S391, S393, and T396 | PMID 24064210
- S393 phosphorylation: CCCYQSKsLMTSVPM | function: receptor desensitization, induced | note: Lack of S397, T403 and S404 influences desensitization to a greater extent compared than S391, S393, and T396 | PMID 24064210
- T396 phosphorylation: YQSKSLMtSVPMNGT | function: receptor desensitization, induced | note: Lack of S397, T403 and S404 influences desensitization to a greater extent compared than S391, S393, and T396 | PMID 24064210
- S397 phosphorylation: QSKSLMTsVPMNGTS | function: receptor desensitization, induced | note: Lack of S397, T403 and S404 influences desensitization to a greater extent compared than S391, S393, and T396 | PMID 24064210
- T403 phosphorylation: TSVPMNGtSIQWKNH | function: receptor desensitization, induced | note: Lack of S397, T403 and S404 influences desensitization to a greater extent compared than S391, S393, and T396 | PMID 24064210
- S404 phosphorylation: SVPMNGTsIQWKNHD | function: receptor desensitization, induced | note: Lack of S397, T403 and S404 influences desensitization to a greater extent compared than S391, S393, and T396 | PMID 24064210
- T417 phosphorylation: HDQNNHNtDRSSHKD | function: receptor desensitization, induced | note: Lack of S397, T403 and S404 influences desensitization to a greater extent compared than S391, S393, and T396 | PMID 24064210
- S420 phosphorylation: NNHNTDRsSHKDSMN | function: receptor desensitization, induced | note: Lack of S397, T403 and S404 influences desensitization to a greater extent compared than S391, S393, and T396 | PMID 24064210
- S421 phosphorylation: NHNTDRSsHKDSMN_ | function: receptor desensitization, induced | note: Lack of S397, T403 and S404 influences desensitization to a greater extent compared than S391, S393, and T396 | PMID 24064210
- S425 phosphorylation: DRSSHKDsMN_____ | function: receptor desensitization, induced | note: Lack of S397, T403 and S404 influences desensitization to a greater extent compared than S391, S393, and T396 | PMID 24064210
